isoborneol
Mus musculus, Comparative Toxicogenomics Database, MeSH C022871

Interactions in context:
- isoborneol inhibits the reaction [Ceruletide results in increased expression of GPT protein] (PMID 33166053)
- isoborneol inhibits the reaction [Ceruletide results in increased expression of IL1B protein] (PMID 33166053)
- isoborneol inhibits the reaction [Ceruletide results in increased expression of IL6 protein] (PMID 33166053)
- isoborneol inhibits the reaction [Ceruletide results in increased activity of MPO protein] (PMID 33166053)
- isoborneol inhibits the reaction [Ceruletide results in decreased expression of NFE2L2 protein] (PMID 33166053)
- isoborneol inhibits the reaction [Ceruletide results in increased expression of NOS2 protein] (PMID 33166053)
- isoborneol inhibits the reaction [Ceruletide results in decreased phosphorylation of RELA protein] (PMID 33166053)
- isoborneol inhibits the reaction [Ceruletide results in decreased expression of SOD1 protein] (PMID 33166053)
- isoborneol inhibits the reaction [Ceruletide results in increased expression of TNF protein] (PMID 33166053)

Effects on cell and tissue processes:
- isoborneol inhibits the reaction [[Ceruletide affects glutathione metabolic process] which results in decreased abundance of Glutathione], in Pancreas (PMID 33166053)
- isoborneol inhibits the reaction [[Ceruletide affects lipid catabolic process] which results in increased abundance of Malondialdehyde], in Pancreas (PMID 33166053)
